mycothiol biosynthesis

Source: MetaCyc pathway diagram

Identifier: PWY1G-0

Processes:
1. D-glucopyranose 6-phosphate => Ins(3)P
   catalysed by: myo-inositol-3-monophosphate synthase; Rv0046c; inositol-3-phosphate synthase; 1L-inositol 1-phosphate synthase (inhibited by 2-deoxyglucose 6-phosphate, NADH); inositol-1-phosphate synthase (needs or is activated by Mn2+, Zn2+)
2. Ins(3)P + UDP-N-acetyl-α-D-glucosamine => UDP + H+ + 1-O-(2-acetamido-2-deoxy-α-D-glucopyranosyl)-1D-myo-inositol 3-phosphate
   catalysed by: MshA
3. 1-O-(2-acetamido-2-deoxy-α-D-glucopyranosyl)-1D-myo-inositol 3-phosphate + H2O => phosphate + 1-(2-acetamido-2-deoxy-α-D-glucopyranosyl)-1D-myo-inositol
4. 1-(2-acetamido-2-deoxy-α-D-glucopyranosyl)-1D-myo-inositol + H2O => acetate + GlcN-Ins
   catalysed by: MshB
5. GlcN-Ins + ATP + cys => H+ + diphosphate + deacetylmycothiol + AMP
   catalysed by: MshC
6. acetyl-CoA + deacetylmycothiol => coenzyme A + mycothiol + H+
   catalysed by: MshD
